Type: synthetic organic

Targets:
- cyclin dependent kinase 4 [CDK4] (inhibitor, inhibition; pIC50 7.5; human; PMID 31330105)
- cyclin dependent kinase 6 [CDK6] (inhibitor, inhibition; pIC50 6.6; human; PMID 31330105)

Ligand: CP-10